EFTUD2 (elongation factor Tu GTP binding domain containing 2)
Signalling relations curated in SPIKE. Organism: Homo sapiens.

- Member of: U5 snRNP (complex)
- Upstream: ATR regulates (effect not stated) EFTUD2 by phosphorylation. QIN [Mu 2007, PMID 17478428]
- Upstream: ATM regulates (effect not stated) EFTUD2 by phosphorylation [Matsuoka 2007, PMID 17525332]
- Interacts with: NFKB2 (Y2H) [PMID 14743216, 17145710]; MYC (IP) [PMID 17353931]; SNRNP40 (Y2H) [PMID 9774689, 17145710, 17353931]; YWHAG (Y2H) [PMID 17145710]; YWHAB (Y2H) [PMID 17145710]; GSTK1 (Y2H) [PMID 17145710, 17353931]; RNPS1 (Y2H) [PMID 17145710, 17353931]; PTP4A3 (Y2H) [PMID 17145710, 17353931]; WBP4 [PMID 16055720]; PRPF8 (Y2H) [PMID 17145710]; PHLDA3 (Y2H) [PMID 17145710, 17353931]; SF3A2 [PMID 17332742]; PRKAB1 (Y2H) [PMID 17145710, 17353931]; RELA (Y2H) [PMID 14743216, 17145710]; GOLM1 (IP) [PMID 16169070]; DFFA (Y2H) [PMID 17145710, 17353931]; QKI (IP) [PMID 16713569]; EIF4G1 [PMID 9774689]; ARPC3 (IP) [PMID 16169070]; SNRPB (Y2H) [PMID 17145710, 17353931]; TOP1 (Y2H) [PMID 17145710]; CD2BP2 (Y2H) [PMID 17145710, 17353931]